Possible Homo sapiens genes, matched automatically to the figure's text: NSD1, TSC2, MTOR

Caption: Model of NSD role in mTOR pathway signaling. Overexpression of NSD results in increased TSC levels that can be ameliorated by IR overexpression, and changes in mTOR signaling (b). mTOR activity is rescued through addition of exogenous leucine (c). Representation of expression: larger, green circles and thick lines, increased; smaller, red circles and thin lines, decreased
Paper: 5q35 duplication presents with psychiatric and undergrowth phenotypes mediated by NSD1 overexpression and mTOR signaling downregulation. Fabiola Quintero-Rivera, et al. Hum Genet. ;140(4):681-690. PMC8733961, F4
Pathway figure: 5q35 duplication presents with psychiatric and undergrowth phenotypes mediated by NSD1 overexpression and mTOR signaling downregulation
